3-dehydro-bile acid Delta(4,6)-reductase
Rhea reaction RHEA:56648

Enzyme classification: EC 1.3.1.114, 3-dehydro-bile acid Delta(4,6)-reductase
Equation: 3-oxochol-4-en-24-oyl-CoA + NAD(+) = 3-oxochol-4,6-dien-24-oyl-CoA + NADH + H(+)
Left side:
- 3-oxochol-4-en-24-oyl-CoA [3-oxochol-4-en-24-oyl-CoA(4−)]: CHEBI:86412; formula C45H66N7O18P3S, charge -4; SMILES C[C@H](CCC(=O)SCCNC(=O)CCNC(=O)[C@H](O)C(C)(C)COP(=O)([O-])OP(=O)([O-])OC[C@H]1O[C@@H](n2cnc3c(N)ncnc32)[C@H](O)[C@@H]1OP(=O)([O-])[O-])[C@H]1CC[C@H]2[C@@H]3CCC4=CC(=O)CC[C@]4(C)[C@H]3CC[C@]12C
- NAD(+) [NAD(1−)]: CHEBI:57540; formula C21H26N7O14P2, charge -1; SMILES NC(=O)c1ccc[n+]([C@@H]2O[C@H](COP(=O)([O-])OP(=O)([O-])OC[C@H]3O[C@@H](n4cnc5c(N)ncnc54)[C@H](O)[C@@H]3O)[C@@H](O)[C@H]2O)c1
Right side:
- 3-oxochol-4,6-dien-24-oyl-CoA [3-oxochol-4,6-dien-24-oyl-CoA(4−)]: CHEBI:140634; formula C45H64N7O18P3S, charge -4; SMILES C[C@H](CCC(=O)SCCNC(=O)CCNC(=O)[C@H](O)C(C)(C)COP(=O)([O-])OP(=O)([O-])OC[C@H]1O[C@@H](n2cnc3c(N)ncnc32)[C@H](O)[C@@H]1OP(=O)([O-])[O-])[C@H]1CC[C@H]2[C@@H]3C=CC4=CC(=O)CC[C@]4(C)[C@H]3CC[C@]12C
- NADH [NADH(2−)]: CHEBI:57945; formula C21H27N7O14P2, charge -2; SMILES NC(=O)C1=CN([C@@H]2O[C@H](COP(=O)([O-])OP(=O)([O-])OC[C@H]3O[C@@H](n4cnc5c(N)ncnc54)[C@H](O)[C@@H]3O)[C@@H](O)[C@H]2O)C=CC1
- H(+) [hydron]: CHEBI:15378; formula H, charge 1; SMILES [H+]
Reaction SMILES (left to right): [H][C@@]12CCC3=CC(=O)CC[C@]3(C)[C@@]1([H])CC[C@@]1(C)[C@@]2([H])CC[C@]1([H])[C@]([H])(C)CCC(=O)SCCNC(=O)CCNC(=O)[C@H](O)C(C)(C)COP(=O)([O-])OP(=O)([O-])OC[C@H]1O[C@@H](N2C=NC3=C2N=CN=C3N)[C@H](O)[C@@H]1OP(=O)([O-])[O-].NC(=O)C1=CC=C[N+]([C@@H]2O[C@H](COP(=O)([O-])OP(=O)([O-])OC[C@H]3O[C@@H](N4C=NC5=C4N=CN=C5N)[C@H](O)[C@@H]3O)[C@@H](O)[C@H]2O)=C1>>[H][C@@]12/C=C\C3=CC(=O)CC[C@]3(C)[C@@]1([H])CC[C@@]1(C)[C@@]2([H])CC[C@]1([H])[C@]([H])(C)CCC(=O)SCCNC(=O)CCNC(=O)[C@H](O)C(C)(C)COP(=O)([O-])OP(=O)([O-])OC[C@H]1O[C@@H](N2C=NC3=C2N=CN=C3N)[C@H](O)[C@@H]1OP(=O)([O-])[O-].NC(=O)C1=CN([C@@H]2O[C@H](COP(=O)([O-])OP(=O)([O-])OC[C@H]3O[C@@H](N4C=NC5=C4N=CN=C5N)[C@H](O)[C@@H]3O)[C@@H](O)[C@H]2O)C=CC1.[H+]
Status: approved, chemically balanced.
Cross-references: MetaCyc RXN-17402; KEGG R12106

Enzymes curated in Swiss-Prot (1 proteins, 1 organisms):
- Clostridium scindens (strain ATCC 35704 / DSM 5676 / VPI 13733 / 19): baiN, 3-dehydro-bile acid delta(4,6)-reductase (B0NAQ4; experimental; PMID:29217478)

Literature: PMID:29217478
